1,4-dihydroxyanthraquinone
Homo sapiens, Comparative Toxicogenomics Database, MeSH C034890

1,4-dihydroxyanthraquinone binds to protein:
- ALB (PMID 16404478)

1,4-dihydroxyanthraquinone results in decreased activity of protein:
- CYP1A2 (PMID 33438235)

Interactions in context:
- 1,4-dihydroxyanthraquinone inhibits the reaction [Tetrachlorodibenzodioxin results in increased activity of AHR protein] (PMID 19269596)
- 1,4-dihydroxyanthraquinone binds to and results in increased activity of ESR1 protein (PMID 20707409)
- UGT1A1 protein results in increased glucuronidation of 1,4-dihydroxyanthraquinone (PMID 14557274)
- UGT1A10 protein results in increased glucuronidation of 1,4-dihydroxyanthraquinone (PMID 14557274)
- UGT1A7 protein results in increased glucuronidation of 1,4-dihydroxyanthraquinone (PMID 14557274)
- UGT1A8 protein results in increased glucuronidation of 1,4-dihydroxyanthraquinone (PMID 14557274)
- UGT1A9 protein results in increased glucuronidation of 1,4-dihydroxyanthraquinone (PMID 14557274)
